A lipid-related gene of Macaca mulatta (LIPID MAPS Proteome Database).

Together, these records describe MBTPS2, membrane-bound transcription factor peptidase, site 2 (Macaca mulatta).